Candidate Homo sapiens genes, from OCR of the figure and alias matching: MAP3K10, MPST, TAM, MSTO1, FKBP5, YAP1, TEAD1, TEAD2, TEAD3, TEAD4, CXCL1

Caption: Upregulation of Fkbp5 expression by ethanol is secondary to downregulation of methylation level at its 5′UTR promoter region. FKBP5 is associated with an increase in hepatic di- and tri-acylglycerols. It also affects the biosynthesis of hepatic PCs leading to worsening hepatic steatosis. FKBP5 can interact with YAP upstream kinase, MST1, affecting its ability to phosphorylate YAP and the inhibitory effect of hepatic YAP phosphorylation by ethanol leading to YAP nuclear translocation and TEAD activation. Activation of TEAD1 led to increased expression of its novel target, CXCL1, a chemokine-mediated neutrophil recruitment, causing hepatic inflammation and neutrophil infiltration. Taken together, we identified a novel role of the FKBP5-YAP-TEAD1-CXCL1 axis in the pathogenesis of ALD.
Paper: Stress-responsive gene FKBP5 mediates alcohol-induced liver injury through the hippo pathway and CXCL1 signaling. Praveen Kusumanchi, et al. Hepatology. ;74(3):1234-1250. PMC8435051, F8
Pathway figure: Schematic working model on the role of FKBP5-YAP-TEAD1-CXCL1 axis in the pathogenesis of ALD
